Malkov2020 - SEIRS model of COVID-19 transmission with reinfection (BioModels BIOMD0000000979)

Organism: Severe acute respiratory syndrome coronavirus 2; Homo sapiens
Publication: PMID 32982082
Annotated as: DOID:0080600

Epidemiological models of COVID-19 transmission assume that recovered individuals have a fully protected immunity. To date, there is no definite answer about whether people who recover from COVID-19 can be reinfected with the severe acute respiratory syndrome coronavirus 2 (SARS-CoV-2). In the absence of a clear answer about the risk of reinfection, it is instructive to consider the possible scenarios. To study the epidemiological dynamics with the possibility of reinfection, I use a Susceptible-Exposed-Infectious-Resistant-Susceptible model with the time-varying transmission rate. I consider three different ways of modeling reinfection. The crucial feature of this study is that I explore both the difference between the reinfection and no-reinfection scenarios and how the mitigation measures affect this difference. The principal results are the following. First, the dynamics of the reinfection and no-reinfection scenarios are indistinguishable before the infection peak. Second, the mitigation measures delay not only the infection peak, but also the moment when the difference between the reinfection and no-reinfection scenarios becomes prominent. These results are robust to various modeling assumptions.

Compartments: USA (size 1) NCIT:C17234

Species
- Susceptible: initial 3.15283e+08
- Exposed: initial 1.44398e+07; NCIT:C171133
- Infected: initial 330053; NCIT:C171133
- Recovered: initial 0
- Total_population: initial 3.30053e+08

Reactions
1. Susceptible_to_Exposed: Susceptible => Exposed
   modifiers: Total_population (lowers the rate), Infected (raises the rate)
   rate = USA * Rate_Law_for_reaction(beta, Susceptible, Total_population, Infected)
   NCIT:C171133
2. Exposed_to_Infected: Exposed => Infected
   rate = USA * sigma * Exposed
   NCIT:C171133
3. Infected_to_Recovered: Infected => Recovered
   rate = USA * gamma * Infected
   NCIT:C25746
4. Recovered_to_Susceptible_(Reinfection): Recovered => Susceptible
   rate = USA * omega * Recovered
   NCIT:C16710, NCIT:C25559

Rules and equations
- beta = gamma * R_fixed
- Fraction_infected = Infected / Total_population

Functions
- Rate_Law_for_reaction(beta, S, N, I) = beta * S * I / N

Parameters
omega = 0.01667; sigma = 0.19231; gamma = 0.05556; R_fixed = 3

Initial assignments
- Susceptible = Total_population - Recovered - Exposed - Infected